Eukaryotic translation initiation factor 2A (gene EIF2A, UniProt Q9BY44, HMDBP08379, locus 3q25.1); also called 65 kDa eukaryotic translation initiation factor 2A, eIF-2A

Organism: Homo sapiens
General function: Involved in ribosome binding
Specific function: Functions in the early steps of protein synthesis of a small number of specific mRNAs. Acts by directing the binding of methionyl-tRNAi to 40S ribosomal subunits. In contrast to the eIF- 2 complex, it binds methionyl-tRNAi to 40 S subunits in a codon- dependent manner, whereas the eIF-2 complex binds methionyl-tRNAi to 40 S subunits in a GTP-dependent manner. May act by impiging the expression of specific proteins
Domains: eIF2A (PF08662)

Associated metabolites
Guanosine triphosphate

References
PMID 14702039, PMID 15489334, PMID 18669648, PMID 19690332, PMID 17081983, PMID 18187866, PMID 19413330, PMID 17287340, PMID 16641997, PMID 12133843